Organism: Clostridium acetobutylicum (strain ATCC 824 / DSM 792 / JCM 1419 / IAM 19013 / LMG 5710 / NBRC 13948 / NRRL B-527 / VKM B-1787 / 2291 / W)

Member: Phosphate acyltransferase, gene plsX (CA_C1746), UniProt Q97IA6, EC 2.3.1.274
  a fatty acyl-[ACP] + phosphate = an acyl phosphate + holo-[ACP] [RHEA:42292]
  Location: Cytoplasm
  Function: Catalyzes the reversible formation of acyl-phosphate (acyl-PO(4)) from acyl-[acyl-carrier-protein] (acyl-ACP). This enzyme utilizes acyl-ACP as fatty acyl donor, but not acyl-CoA.
  Evidence for the pathway: by sequence model
Member: Glycerol-3-phosphate acyltransferase, gene plsY (CA_C2500), UniProt Q97G69, EC 2.3.1.275
  an acyl phosphate + sn-glycerol 3-phosphate = a 1-acyl-sn-glycero-3-phosphate + phosphate [RHEA:34075]
  Location: Cell membrane; Multi-pass membrane protein
  Evidence for the pathway: by sequence model

Pathway: phospholipid metabolism (lipid metabolism) in Clostridium acetobutylicum (strain ATCC 824 / DSM 792 / JCM 1419 / IAM 19013 / LMG 5710 / NBRC 13948 / NRRL B-527 / VKM B-1787 / 2291 / W).
